MNXR199321: reaction in the MetaNetX namespace

Reaction: 4-(glutathion-S-yl)-2,5,6-trichloroisophthalonitril + H(+) + chloride = chlorothalonil + glutathione
Mass and charge balanced.

The same reaction in each source database:
- MetaCyc RXN-22465: glutathione + chlorothalonil => 4-(glutathion-S-yl)-2,5,6-trichloroisophthalonitril + chloride + H+
